Pathway figure: Ménage à trois
Paper: Ménage à trois. Yvonne Göpel, et al. RNA Biol. 2014 May 1;11(5):433-442. PMC4152352, F1

Caption: Figure 1. Key role of glucosamine-6-phosphate synthase GlmS for bacterial cell envelope synthesis. (A) The hexosamine pathway in Enterobacteriaceae. This pathway generates UDP–GlcNAc from Fru6P and glutamine (Gln) in four sequential reactions catalyzed by enzymes GlmS, GlmM, and GlmU. UDP–GlcNAc is the dedicated precursor for biosynthesis of peptidoglycan and lipopolysaccharides. GlmS catalyzes synthesis of GlcN6P, which is the key reaction. If available, various amino sugars can be taken up and converted to GlcN6P, bypassing the need for GlmS. GlcN6P can also be recycled from degradation of peptidoglycan. Degradation by enzyme NagB allows utilization of GlcN6P as nitrogen and carbon source. (B) Origin and fate of the glmUS transcript in E. coli. Genes glmU and glmS are co-transcribed from two promoters. In the absence of external amino sugars, promoter P1 is activated by transcriptional regulator NagC increasing transcription rates 3-fold. The glmUS co-transcript is processed by RNase E generating monocistronic mRNAs that are usually rapidly degraded. Upon GlcN6P depletion, the glmS mRNA can be stabilized by base-pairing with sRNA GlmZ enhancing GlmS synthesis.
